SIRT5: innate immunity interactions
Curated in InnateDB. Organism: Homo sapiens.

APP physically associates with SIRT5 (physical association). protein array, PMID 21832049